Pathway figure: Proposed model
Paper: Higenamine protects ischemia/reperfusion induced cardiac injury and myocyte apoptosis through activation of β2-AR/PI3K/AKT signaling pathway. Mei-ping Wu, et al. Pharmacol Res. ;104:115-123. PMC4772856, F7
Automatic matches of the figure's words to Homo sapiens gene names (unchecked): PIK3R3, AR, PIK3R6, AKT1, AKT3, PIK3CA, CACNA1E, PIK3R4, PIK3CG, AKT2, PIK3CB, PIK3CD, ADRB2, PIK3R5

Caption: Proposed model. The mechanistic diagram showing β2-AR/PI3K/AKT pathway plays an important role in mediating the protective effect of Higinamine against cardiac I/R injury.
